Reaction: 4-methyl-3-hydroxy-pentanoyl-ACP (MNXM10218) + NADP(+) (MNXM5) = 4-methyl-3-oxo-pentanoyl-ACP (MNXM10220) + NADPH (MNXM738702)
Not balanced or not checked.
Compounds:
- 4-methyl-3-hydroxy-pentanoyl-ACP (MNXM10218; seedM:cpd11547)
- NADP(+) (MNXM5; chebi:58349), C21H25N7O17P3, charge -3, SMILES NC(=O)C1=CC=C[N+]([C@@H]2O[C@H](COP(=O)([O-])OP(=O)([O-])OC[C@H]3O[C@@H](N4C=NC5=C4N=CN=C5N)[C@H](OP(=O)([O-])[O-])[C@@H]3O)[C@@H](O)[C@H]2O)=C1
- 4-methyl-3-oxo-pentanoyl-ACP (MNXM10220; seedM:cpd11546)
- NADPH (MNXM738702; chebi:57783), C21H26N7O17P3, charge -4, SMILES NC(=O)C1=CN([C@@H]2O[C@H](COP(=O)([O-])OP(=O)([O-])OC[C@H]3O[C@@H](N4C=NC5=C4N=CN=C5N)[C@H](OP(=O)([O-])[O-])[C@@H]3O)[C@@H](O)[C@H]2O)C=CC1

The same reaction in each source database:
- ModelSEED: NADPH + H+ + 4-methyl-3-oxo-pentanoyl-ACP = NADP + 4-methyl-3-hydroxy-pentanoyl-ACP

Names: 4-methyl-3-oxo-pentanoyl-ACP:NADP+ oxidoreductase
EC numbers: 1.1.1.0
Source identifiers: ModelSEED rxn05410
MetaNetX MNXR134907
